Enzyme class EC 5.3.99.-: Isomerases > Intramolecular oxidoreductases > Other intramolecular oxidoreductases

Members:

- EC 5.3.99.1: Deleted entry
- EC 5.3.99.2: prostaglandin-D synthase. prostaglandin H2 = prostaglandin D2
- EC 5.3.99.3: prostaglandin-E synthase. prostaglandin H2 = prostaglandin E2
- EC 5.3.99.4: prostaglandin-I synthase. prostaglandin H2 = prostaglandin I2
- EC 5.3.99.5: thromboxane-A synthase. prostaglandin H2 = thromboxane A2
- EC 5.3.99.6: allene-oxide cyclase. (9Z,13S,15Z)-12,13-epoxyoctadeca-9,11,15-trienoate = (9S,13S,15Z)-12-oxophyto-10,15-dienoate
- EC 5.3.99.7: styrene-oxide isomerase. styrene oxide = 2-phenylacetaldehyde
- EC 5.3.99.8: capsanthin/capsorubin synthase. (1) all-trans-violaxanthin = all-trans-capsorubin. (2) all-trans-antheraxanthin = all-trans-capsanthin
- EC 5.3.99.9: neoxanthin synthase. all-trans-violaxanthin = all-trans-neoxanthin
- EC 5.3.99.10: thiazole tautomerase. 2-[(2R,5Z)-2-carboxy-4-methylthiazol-5(2H)-ylidene]ethyl phosphate = 2-(2-carboxy-4-methylthiazol-5-yl)ethyl phosphate
- EC 5.3.99.11: 2-keto-myo-inositol isomerase. scyllo-inosose = scyllo-inosine
- EC 5.3.99.12: lachrymatory-factor synthase. (E)-alk-1-en-1-SO-peroxol = (Z)-alkanethial oxide
- EC 5.3.99.13: 4'-phospho-dehydrooxetanocin synthase. dAMP + S-adenosyl-L-methionine = 4'-phospho-dehydrooxetanocin + 5'-deoxyadenosine + L-methionine + H(+)
- EC 5.3.99.n1: Transferred entry: 5.3.99.11 (2-keto-myo-inositol isomerase)
